One subsystem of Published model iAN840m, a genome-scale metabolic model of an organism that the file does not name: 23 reactions and 21 genes.
The model file names no subsystems; reactions are grouped by the subsystem or pathway that their identifiers have in BiGG, VMH, KEGG or MetaCyc, so a group may be only a fragment of its pathway.

reaction | equation | compartment | EC | gene rule | PMID
adenylosuccinate_lyase | S 2 5 Amino 1 5 phospho D ribosyl imidazole 4 carboxamidosuccinate ⇌ 5 Amino 1 5 Phospho D ribosyl imidazole 4 carboxamide + Fumarate_C4H2O4 | cytosol | 4.3.2.2 | purB | -
phosphoribosylaminoimidazolecarboxamide_formyltransferase | 10 Formyltetrahydrofolate + 5 Amino 1 5 Phospho D ribosyl imidazole 4 carboxamide ⇌ 5 Formamido 1 5 phospho D ribosyl imidazole 4 carboxamide + 5 6 7 8 Tetrahydrofolate | cytosol | 2.1.2.3 | purH | -
IMP_cyclohydrolase | H2O_H2O + IMP_C10H11N4O8P ⇌ 5 Formamido 1 5 phospho D ribosyl imidazole 4 carboxamide | cytosol | 2.1.2.3, 3.5.4.10 | purH | -
phosphoribosylglycinamide_formyltransferase | 10 Formyltetrahydrofolate + N1 5 Phospho D ribosyl glycinamide ⇌ N2 Formyl N1 5 phospho D ribosyl glycinamide + H_H + 5 6 7 8 Tetrahydrofolate | cytosol | 2.1.2.2 | purN | -
phosphoribosylformylglycinamidine_synthase | ATP_C10H12N5O13P3 + N2 Formyl N1 5 phospho D ribosyl glycinamide + L Glutamine + H2O_H2O → ADP_C10H12N5O10P2 + 2 Formamido N1 5 phospho D ribosyl acetamidine + L Glutamate + H_H + Phosphate_HO4P | cytosol | 6.3.5.3 | purL | -
phosphoribosylglycinamide_synthase | ATP_C10H12N5O13P3 + Glycine_C2H5NO2 + 5 Phospho beta D ribosylamine ⇌ ADP_C10H12N5O10P2 + N1 5 Phospho D ribosyl glycinamide + H_H + Phosphate_HO4P | cytosol | 6.3.4.13 | purD | -
GAR transformylase T | ATP_C10H12N5O13P3 + Formate_CH1O2 + N1 5 Phospho D ribosyl glycinamide → ADP_C10H12N5O10P2 + N2 Formyl N1 5 phospho D ribosyl glycinamide + H_H + Phosphate_HO4P | cytosol | 2.1.2, 2.1.2.- | purT | -
dihydroorotase | S Dihydroorotate + H2O_H2O ⇌ N Carbamoyl L aspartate + H_H | cytosol | 3.5.2.3 | pyrC | -
GMP_reductase | GMP_C10H12N5O8P + 2 H_H + Nicotinamide adenine dinucleotide phosphate reduced → IMP_C10H11N4O8P + NADP+ + Ammonium_H4N | cytosol | 1.7.1.7 | guaC | -
adenylosuccinate_synthase | L Aspartate + GTP_C10H12N5O14P3 + IMP_C10H11N4O8P → N6 1 2 Dicarboxyethyl AMP + GDP_C10H12N5O11P2 + 2 H_H + Phosphate_HO4P | cytosol | 6.3.4.4 | purA | -
adenylsuccinate_lyase | N6 1 2 Dicarboxyethyl AMP ⇌ AMP_C10H12N5O7P + Fumarate_C4H2O4 | cytosol | 4.3.2.2 | purB | -
orotidine 5' phosphate decarboxylase | H_H + Orotidine 5 phosphate → CO2_CO2 + UMP_C9H11N2O9P | cytosol | 4.1.1.23 | pyrF | -
IMP_dehydrogenase | H2O_H2O + IMP_C10H11N4O8P + NAD+ → H_H + Nicotinamide adenine dinucleotide reduced + Xanthosine 5 phosphate | cytosol | 1.1.1.205 | guaB | -
GMP_synthase | ATP_C10H12N5O13P3 + L Glutamine + H2O_H2O + Xanthosine 5 phosphate → AMP_C10H12N5O7P + L Glutamate + GMP_C10H12N5O8P + 2 H_H + Diphosphate_HO7P2 | cytosol | 6.3.5.2 | guaA | -
orotate_phosphoribosyltransferase | Orotidine 5 phosphate + Diphosphate_HO7P2 ⇌ Orotate_C5H3N2O4 + 5 Phospho alpha D ribose 1 diphosphate | cytosol | 2.4.2.10 | pyrE | -
glutamine phosphoribosyldiphosphate amidotransferase | L Glutamine + H2O_H2O + 5 Phospho alpha D ribose 1 diphosphate → L Glutamate + Diphosphate_HO7P2 + 5 Phospho beta D ribosylamine | cytosol | 2.4.2.14 | purF | -
phosphoribosylaminoimidazole_synthase | ATP_C10H12N5O13P3 + 2 Formamido N1 5 phospho D ribosyl acetamidine → ADP_C10H12N5O10P2 + 5 amino 1 5 phospho D ribosyl imidazole + 2 H_H + Phosphate_HO4P | cytosol | 6.3.3.1 | purI | -
phosphoribosylaminoimidazole_carboxylase | 5 amino 1 5 phospho D ribosyl imidazole + ATP_C10H12N5O13P3 + Bicarbonate_CHO3 → 5 phosphoribosyl 5 carboxyaminoimidazole + ADP_C10H12N5O10P2 + H_H + Phosphate_HO4P | cytosol | 6.3.4.18 | purE | -
phosphoribosylaminoimidazole carboxylase (mutase rxn) | 5 amino 1 5 phospho D ribosyl imidazole 4 carboxylate ⇌ 5 phosphoribosyl 5 carboxyaminoimidazole | cytosol | 5.4.99.18 | purK | -
aspartate_carbamoyltransferase | L Aspartate + Carbamoyl phosphate → N Carbamoyl L aspartate + H_H + Phosphate_HO4P | cytosol | 2.1.3.2 | pyrB and pyrI | -
CTP synthase (glutamine) | ATP_C10H12N5O13P3 + L Glutamine + H2O_H2O + UTP_C9H11N2O15P3 → ADP_C10H12N5O10P2 + CTP_C9H12N3O14P3 + L Glutamate + 2 H_H + Phosphate_HO4P | cytosol | 6.3.4.2 | pyrG | -
dihydoorotic acid dehydrogenase (quinone8) | S Dihydroorotate + Ubiquinone 8 → Orotate_C5H3N2O4 + Ubiquinol 8 | cytosol | - | pyrD | -
dihydroorotic acid (menaquinone 8) | S Dihydroorotate + Menaquinone 8 → Menaquinol 8 + Orotate_C5H3N2O4 | cytosol | - | pyrD | -

Subsystem: Purine and Pyrimidine Biosynthesis